Pathway figure: Delta-1-pyrroline-5-carboxylate synthase (P5CS) pathway
Paper: Alteration of ornithine metabolism leads to dominant and recessive hereditary spastic paraplegia. Marie Coutelier, et al. Brain. 2015 Aug;138(8):2191-2205. PMC4553756, F3
Possible Homo sapiens genes, matched automatically to the figure's text: OTC, ASL, ARG1, OAT, PYCR1, ALDH18A1

Caption: Delta-1-pyrroline-5-carboxylate synthase (P5CS) pathway. Schematic of the P5CS pathway. Enzyme-catalysed steps of proline and ornithine synthesis from glutamate, as well as urea cycle, are in dark grey. Mutations in ALDH18A1 and PYCR1 were previously reported in autosomal recessive neurocutaneous syndromes (; ), with some pyramidal involvement. Deficiencies for arginase (ARG1 mutations) and ornithine transporter (SLC25A15 mutations, triple H syndrome) also share features of motor neuron degeneration (). We speculate that a decrease in the mitochondrial ornithine pool may be the common feature of the latter two and ALDH18A1-linked autosomal dominant HSP.
